A compound

## Properties
Formula: C15H26O
Exact mass: 222.1984
Mol weight: 222.37

## Reactions
trans,trans-Farnesyl diphosphate + H2O <=> this compound + Diphosphate (R11836, EC 4.2.3.171)

This compound is (+)-Corvol ether A.
KEGG compound C21693
Also called: (1R,4S,4aR,7R,8aR)-4,7-Dimethyl-1-(propan-2-yl)decahydro-1,7-epoxynaphthalene

## Cross-references
PubChem: 350078270
